MNXR122290: sn-2 acyl-lipid omega-3 desaturase (ferredoxin)

Reaction: 2 a reduced ferredoxin [iron-sulfur] cluster (MNXM169) + 1,2-di-(9Z,12Z-octadecadienoyl)-3-beta-D-galactosyl-sn-glycerol (MNXM62077) + O2 (MNXM735438) = 2 an oxidized ferredoxin [iron-sulfur] cluster (MNXM178) + 1-(9Z,12Z,15Z-octadecatrienoyl)-2-acyl-3-[beta-D-galactosyl]-sn-glycerol (MNXM9572) + 2 H2O (WATER)
Not balanced or not checked.
Compounds:
- a reduced ferredoxin [iron-sulfur] cluster (MNXM169; metacycM:Reduced-ferredoxins), Fe2S2*8, charge 1, SMILES [*][*][Fe+2]1([*][*])[S-2][Fe+3]([*][*])([*][*])[S-2]1
- 1,2-di-(9Z,12Z-octadecadienoyl)-3-beta-D-galactosyl-sn-glycerol (MNXM62077; chebi:90506), C45H78O10, charge 0, SMILES CCCCC/C=C\C/C=C\CCCCCCCC(=O)OC[C@H](CO[C@@H]1O[C@H](CO)[C@H](O)[C@H](O)[C@H]1O)OC(=O)CCCCCCC/C=C\C/C=C\CCCCC
- O2 (MNXM735438; chebi:15379), O2, charge 0, SMILES O=O
- an oxidized ferredoxin [iron-sulfur] cluster (MNXM178; metacycM:Oxidized-ferredoxins), Fe2S2*8, charge 2, SMILES [*][*][Fe+3]1([*][*])[S-2][Fe+3]([*][*])([*][*])[S-2]1
- 1-(9Z,12Z,15Z-octadecatrienoyl)-2-acyl-3-[beta-D-galactosyl]-sn-glycerol (MNXM9572; chebi:167128), C28H45O10*, charge 0, SMILES [*]C(=O)O[C@H](COC(=O)CCCCCCC/C=C\C/C=C\C/C=C\CC)CO[C@@H]1O[C@H](CO)[C@H](O)[C@H](O)[C@H]1O
- H2O (WATER; mnx:WATER), H2O, charge 0, SMILES [H]O[H]
EC numbers: 1.14.19.35 (sn-2 acyl-lipid omega-3 desaturase (ferredoxin))

The same reaction in each source database:
- MetaCyc RXN-8366: 1-18:2-2-18:2-monogalactosyldiacylglycerol + dioxygen + 2 a reduced ferredoxin [iron-sulfur] cluster + 2 H+ => 1-18:3-2-18:2-monogalactosyldiacylglycerol + 2 H2O + 2 an oxidized ferredoxin [iron-sulfur] cluster
